isorhapontigenin
Chlorocebus aethiops, Comparative Toxicogenomics Database, MeSH C432307

Effects on cell and tissue processes:
- isorhapontigenin inhibits the reaction [Shiga Toxin 1 results in decreased cellular metabolic process], in Vero Cells (PMID 36535555)
- isorhapontigenin inhibits the reaction [Shiga Toxin 2 results in decreased cellular metabolic process], in Vero Cells (PMID 36535555)
